Curated chemical-gene interactions, Comparative Toxicogenomics Database
Organism: Homo sapiens

The compound binds to protein:
- GMDS (PMID 25526675)
- KRAS (PMID 28154176)

The compound results in decreased activity of protein:
- FUT8 (PMID 12770769)

The compound binds to protein mutant form:
- KRAS (PMID 28154176)

Interactions in context:
- the compound inhibits the reaction [Mersalyl results in decreased activity of FUT8 protein] (PMID 12770769)
- the compound inhibits the reaction [p-Chloromercuribenzoic Acid results in decreased activity of FUT8 protein] (PMID 12770769)
- the compound inhibits the reaction [Phenylglyoxal results in decreased activity of FUT8 protein] (PMID 12770769)
- the compound inhibits the reaction [Cesium-137 results in increased expression of and affects the localization of H2AX protein modified form] (PMID 32941855)
- [Enzyme Inhibitors binds to and results in decreased activity of SOS1 protein] promotes the reaction [HRAS protein binds to the compound] (PMID 25825487)
- Enzyme Inhibitors inhibits the reaction [SOS1 protein binds to [HRAS protein binds to the compound]] (PMID 25825487)
- KRAS protein mutant form inhibits the reaction [SOS1 protein inhibits the reaction [the compound binds to KRAS protein]] (PMID 28154176)
- SOS1 protein inhibits the reaction [the compound binds to KRAS protein] (PMID 28154176)
- the compound inhibits the reaction [Cesium-137 results in increased expression of and affects the localization of TP53BP1 protein] (PMID 32941855)

Effects on cell and tissue processes:
- the compound inhibits the reaction [Cesium-137 results in increased cellular response to gamma radiation], in Bronchi, Epithelial Cells, Cell Line, Transformed (PMID 32941855)
- [Hydrogen Peroxide affects GDP metabolic process] which results in increased abundance of the compound, in Myocytes, Cardiac, Cell Line, Transformed (PMID 35227738)
- [[Plasticizers co-treated with Cosmetics co-treated with Flame Retardants co-treated with perfluorooctanoic acid co-treated with Phytoestrogens] affects GDP metabolic process] which affects the abundance of the compound, in MCF-7 Cells (PMID 33325755)
- [Methotrexate affects nucleotide metabolic process] which results in decreased abundance of the compound, in Breast, Cell Line, Tumor (PMID 34953855)
- [Pyrimethamine affects nucleotide metabolic process] which results in decreased abundance of the compound, in Breast, Cell Line, Tumor (PMID 34953855)
- the compound inhibits the reaction [Cesium-137 results in increased positive regulation of response to DNA damage stimulus], in Bronchi, Epithelial Cells, Cell Line, Transformed, Chromosomes (PMID 32941855)
- the compound inhibits the reaction [[Cesium-137 results in increased positive regulation of response to DNA damage stimulus] which results in increased expression of and affects the localization of H2AX protein modified form], in Bronchi, Epithelial Cells, Cell Line, Transformed, Chromosomes (PMID 32941855)
- the compound inhibits the reaction [[Cesium-137 results in increased positive regulation of response to DNA damage stimulus] which results in increased expression of and affects the localization of TP53BP1 protein], in Bronchi, Epithelial Cells, Cell Line, Transformed, Chromosomes (PMID 32941855)
- [Zoledronic Acid affects regulation of cellular metabolic process] which results in decreased abundance of the compound, in Kidney Tubules, Proximal, Epithelial Cells, Cell Line (PMID 28871336)
- [Zoledronic Acid affects regulation of cellular metabolic process] which results in increased abundance of the compound, in Kidney Tubules, Proximal, Epithelial Cells, Cell Line (PMID 28871336)

Compound: Guanosine Diphosphate (MeSH D006153)
